mmu-miR-763
Mus musculus, miRTarBase

Content: experimentally tested microRNA to target interactions; genes are those of the organism named

Weak evidence from HITS-CLIP, PMID 21258322 (4):
- Kcnt1 (potassium channel, subfamily T, member 1)
- Slc10a1 (solute carrier family 10 (sodium/bile acid cotransporter family), member 1)
- Bpnt1 (3'(2'), 5'-bisphosphate nucleotidase 1)
- Tmem278 (transmembrane protein 278)

Weak evidence from HITS-CLIP, PMID 23142080 (1):
- Xtbd1 (XRN2 binding domain containing 1)

Weak evidence from HITS-CLIP, PMID 25083871 (2):
Rdh1 Rad18
